MNXR177784: RXN1F-166.c

Reaction: Gibberellin A1 (MNXM1364180) + NADP(+) (MNXM5) + H2O (WATER) = Gibberellin A4 (MNXM1364183) + H(+) (MNXM1) + O2 (MNXM735438) + NADPH (MNXM738702)
Mass and charge balanced.
Compounds:
- Gibberellin A1 (MNXM1364180; keggC:C00859), C19H24O6, charge 0, SMILES C=C1C[C@]23C[C@@]1(O)CC[C@H]2[C@@]12CC[C@H](O)[C@](C)(C(=O)O1)[C@H]2[C@@H]3C(=O)O
- NADP(+) (MNXM5; chebi:58349), C21H25N7O17P3, charge -3, SMILES NC(=O)C1=CC=C[N+]([C@@H]2O[C@H](COP(=O)([O-])OP(=O)([O-])OC[C@H]3O[C@@H](N4C=NC5=C4N=CN=C5N)[C@H](OP(=O)([O-])[O-])[C@@H]3O)[C@@H](O)[C@H]2O)=C1
- H2O (WATER; mnx:WATER), H2O, charge 0, SMILES [H]O[H]
- Gibberellin A4 (MNXM1364183; keggC:C11864), C19H24O5, charge 0, SMILES C=C1C[C@]23C[C@H]1CC[C@H]2[C@@]12CC[C@H](O)[C@](C)(C(=O)O1)[C@H]2[C@@H]3C(=O)O
- H(+) (MNXM1; mnx:PROTON), H, charge 1, SMILES [H+]
- O2 (MNXM735438; chebi:15379), O2, charge 0, SMILES O=O
- NADPH (MNXM738702; chebi:57783), C21H26N7O17P3, charge -4, SMILES NC(=O)C1=CN([C@@H]2O[C@H](COP(=O)([O-])OP(=O)([O-])OC[C@H]3O[C@@H](N4C=NC5=C4N=CN=C5N)[C@H](OP(=O)([O-])[O-])[C@@H]3O)[C@@H](O)[C@H]2O)C=CC1
EC numbers: 1.14.11.-

The same reaction in each source database:
- ModelSEED rxn26512 (RXN1F-166.c): NADPH + O2 + H+ + Gibberellin A4 = H2O + NADP + Gibberellin 1
